# DYNC2H1 mutation
KEGG variant 79659v1, Homo sapiens
Type: Loss of function
Gene: DYNC2H1  cytoplasmic dynein 2 heavy chain 1 isoform 1

Variations:
mutations; OmimVar: 603297

Networks:
Regulation of kinetochore-microtubule interactions (nt06515)
Cytoskeleton in neurons (nt06541)

Diseases:
Short-rib thoracic dysplasia (H02157)

References:
Dagoneau N et al. DYNC2H1 mutations cause asphyxiating thoracic dystrophy and short rib-polydactyly syndrome, type III. Am J Hum Genet 84:706-11 (2009) doi:10.1016/j.ajhg.2009.04.016
